Triacylglycerol (TAG) synthesis in Drosophila: biochemistry and main regulatory pathways
Triacylglycerol Metabolism in Drosophila melanogaster. Christoph Heier, et al. Genetics. 2018 Dec;210(4):1163-1184. PMC6283168, Figure 2

Triacylglycerol (TAG) synthesis in Drosophila: biochemistry and main regulatory pathways. Fatty acids (FAs) derived from the diet or synthesized de novo by Acetyl-CoA-carboxylase (ACC) and the FA synthase complex (FASN) are activated to FA-CoA by Acsl, and are esterified consecutively by glycerol-3-phosphate acyltransferases (GPATs) (possibly Gpat4 or Mino) to lysophosphatidic acid (LPA) and by LPA acyltransferases (possibly Agpat3, Agpat2) to phosphatidic acid (PA). Lipin dephosphorylates PA to diacylglycerol (DAG), which is further esterified by DAG acyltransferases (Mdy and possibly Dgat2) to TAG and stored in lipid droplets (LDs). Acyltransferases show differential localization to the endoplasmic reticulum (ER) or LDs, respectively. Lipin shuttling between the cytoplasm and the nucleus is controlled by the Tor kinase, which in turn is subject to insulin pathway regulation via Akt under feeding conditions. Lipin is also under the inhibitory control of Torsin. The transcription factor sterol regulatory element-binding protein (SREBP) promotes FA-CoA synthesis via positive control of ACC, FASN, and Acsl expression. The canonical pathway of SREBP activation requires its interaction with the escort factor SREBP cleavage-activating protein (SCAP), and its proteolytic processing via Golgi-resident S1P and S2P. SREBP activation is promoted by target of rapamycin (Tor) kinase and inhibited by the membrane lipid PE, which is synthesized from DAG by Pcyt2. Nuclear Lipin may also inhibit SREBP activity. Under fasting conditions, mdy expression is suppressed in a Ca2+-dependent manner under the control of adipokinetic hormone (Akh) signaling. Akh receptor (AkhR) activation by Akh triggers store-operated entry of extracellular Ca2+ via small G proteins, IP3 signaling under the control of phospholipase C, and ER Ca2+ store depletion, which promotes interaction of Stim with the plasma membrane Ca2+ channel Olf186-F to result in extracellular Ca2+ influx until the sarco/endoplasmic reticulum Ca2+-ATPase (SERCA) restores ER Ca2+ levels. The proximal mechanisms of Ca2+-dependent mdy repression are currently unknown. See main text for details and definitions of abbreviations. Proteins shown in faded green with gray lettering are based on homology-based activity predictions and await experimental validation. Note the antagonistic action of the lipoanabolic insulin/Tor pathway (in magenta) under feeding vs. the lipocatabolic Akh pathway (in blue) under fasting conditions.

Possible Homo sapiens genes, matched automatically to the figure's text: SCAP, PCYT2, AGPAT2, AGPAT3, LPA, DGAT2, GPAT4, FASN
